Syringate degradation pathway (EAWAG Biocatalysis/Biodegradation Database)

Syringate and gallate are intermediate metabolites of lignin and product of microbial metabolism of anthocyanins and other polyphenols. Lignin is an important part in the terrestrial carbon cycle and is the most abundant of all the aromatic compounds. Lignin is found in the secondary structure of the cell walls of plants, trees and other vegetation (Martone et al., 2009). Its main function is to provide support to the cell walls by integrating into the spaces of the cell walls. Microbial degradation of lignin helps in the conversion of lignin into useful chemical products which are free from toxins.
The degradation of Syringate and Gallate lead to the production of pyruvate and oxaloacetate, both of which are critical components involved in multiple pathways, including the Krebs Cycle, amino acid catabolism, fermentation and gluconeogenesis (Kasai et al., 2005). This page shows only aerobic pathway of gallate. The anaerobic degradation of gallate is documented elsewhere in EAWAG-BBD.

Reactions in order from the starting compound:
1. Syringate + Co(I) => 3-O-Methylgallate + Co(III)-CH3; catalysed by tetrahydrofolate-dependent O-demethylase (anaerobic) (EC 2.1.1.-); rule bt0023: aromatic-aliphatic Ether to Phenol derivative + Aldehyde; reference: Kasai D, Masai E, Miyauchi K, Katayama Y, Fukuda M. J Bacteriol (2005) 187(15): 5067-74.
2. 2-Hydroxy-4-carboxymuconate semialdehyde + NAD+ => 2-Pyrone-4,6-dicarboxylate + NADH + H+; catalysed by 2-hydroxy-4-carboxymuconate semialdehyde dehydrogenase (EC 1.2.1.-); reference: Kasai D, Masai E, Miyauchi K, Katayama Y, Fukuda M. J Bacteriol (2005) 187(15): 5067-74.
3. 3-O-Methylgallate + O2 => 4-Carboxy-2-hydroxy-6-methoxy-6-oxohexa-2,4-dienoate + H+; catalysed by 3-O-methylgallate 3,4-dioxygenase (EC 1.13.11.-); rule bt0008: vic-Dihydroxybenzenoid to extradiol ring cleavage; reference: Kasai D, Masai E, Miyauchi K, Katayama Y, Fukuda M. J Bacteriol (2005) 187(15): 5067-74.
4. 3-O-Methylgallate + O2 => 2-Pyrone-4,6-dicarboxylate + CH3OH + H+; catalysed by protocatechuate 4,5-dioxygenase (EC 1.13.11.8); reference: Hara H, Masai E, Katayama Y, Fukuda M. J Bacteriol (2000) 182(24): 6950-7.
5. 3-O-Methylgallate + Co(I) => Gallate + Co(III)-CH3; catalysed by 3-methylgallate O-demethylase (EC 2.1.1.-); rule bt0023: aromatic-aliphatic Ether to Phenol derivative + Aldehyde; reference: Hara H, Masai E, Katayama Y, Fukuda M. J Bacteriol (2000) 182(24): 6950-7.
6. 2-Pyrone-4,6-dicarboxylate + H2O => 4-Oxalomesaconate + H+; catalysed by 2-pyrone-4,6-dicarboxylate hydrolase (EC 3.1.1.57); rule bt0024: Ester to Alcohol + Carboxylate; rule bt0044: Enol to Keto; reference: Masai E, Shinohara S, Hara H, Nishikawa S, Katayama Y, Fukuda M. J Bacteriol (1999) 181(1): 55-62.
7. 4-Carboxy-2-hydroxy-6-methoxy-6-oxohexa-2,4-dienoate + H2O => 4-Oxalomesaconate + CH3OH + H+; catalysed by CHMOD hydrolase (EC 3.1.1.-); via [4-Carboxy-2-hydroxyhexa-2,4-dienedioate]; rule bt0024: Ester to Alcohol + Carboxylate; rule bt0044: Enol to Keto; reference: Kasai D, Masai E, Miyauchi K, Katayama Y, Fukuda M. J Bacteriol (2005) 187(15): 5067-74.
8. 4-Carboxy-2-hydroxy-6-methoxy-6-oxohexa-2,4-dienoate => 2-Pyrone-4,6-dicarboxylate + CH3OH; catalysed by no enzyme named; reference: Hara H, Masai E, Katayama Y, Fukuda M. J Bacteriol (2000) 182(24): 6950-7.
9. Gallate + O2 => 4-Oxalomesaconate + 2H+; catalysed by gallate dioxygenase (EC 1.13.11.57); reference: Kasai D, Masai E, Miyauchi K, Katayama Y, Fukuda M. J Bacteriol (2005) 187(15): 5067-74.

Text map:
                                           Syringate
                                   Sphingomonas paucimobilis
                                             SYK-6
                                               |
                                               | tetrahydrofolate-
                                               | dependent O-demethylase
                                               |
                                               v                                                           from the
                                    3-O-Methylgallate (3MGA)                                               Vanillin
                                               |                                                            Pathway
                                               |                                                               |
                                               |                                                               |
                    +--------------------------+---------------------------+                                   |
                    |                          |                           |                                   v
                    | 3MGA                     | 3MGA                      | PCA                  2-Hydroxy-4-carboxymuconate
                    | O-demethylase            | 3,4-dioxygenase           | 4,5-dioxygenase              semialdehyde
                    |                          |                           |                                   |
                    v                          v                           v                                   |
                 Gallate             4-Carboxy-2-hydroxy-     A      2-Pyrone-4,6-                             |
                    |                6-methoxy-6-Oxohexa- --------> dicarboxylate (PDC) <----------------------+
                    |                2,4-dienoate (CHMOD)                  |             2-Hydroxy-4-carboxymuconate
                    |                          |                           |             semialdehyde dehydrogenase
                    | gallate                  | CHMOD                     | PDC
                    | dioxygenase              | hydrolase                 | hydrolase
                    |                          |                           |
                    +--------------------------+---------------------------+
                                               |
                                               |
                                               |
                                               v
                                       4-Oxalomesaconate
                                               |
                                               |
                                               |
                                               |
                                               v
                                         Intermediary
                                          Metabolism
                                            (KEGG)